SrlR regulon
Escherichia coli K-12 MG1655, RegulonDB 14.5

The "glucitol repressor," GutR, is a DNA-binding transcription factor that represses an operon (gut) involved in transport and utilization of glucitol. This regulator is located in the unusual gut operon, which contains two glucitol-specific transcription factors, GutR and GutM, that regulate this operon negatively and positively, respectively; both regulators control transcription of glucitol PTS permease. Expression of gutR is activated in the presence of glucitol and in the absence of glucose. Although DNA binding by GutM does not depend on the presence of glucitol, this compound appears to be necessary for derepressing gutM, perhaps by interacting with GutR. In addition, Yamada et al. suggested that these regulators have contrary effects, but in the presence of glucitol, GutR interacts with this carbohydrate to dissociate from DNA, causing increments of GutM in sufficient amounts to increase transcription of the gut operon. To repress transcription, GutR recognizes DNA-binding sites, but no consensus sequence has been identified.

Encoded by: srlR
Also called: GutR; SrlR
Active forms: SrlR
Inactive forms: SrlR-D-sorbitol
Effectors that inactivate it: D-sorbitol
Regulator type: transcription factor
Targets: 7 genes (0 activated, 7 repressed, 0 both)
Site symmetry: inverted-repeat

Regulated transcription units and genes:
- srlAEBD-gutM-srlR-gutQ (promoter srlAp, sigma70): srlA, sorbitol-specific PTS enzyme IIC2 component; srlE, sorbitol-specific PTS enzyme IIBC1 component; srlB, sorbitol-specific PTS enzyme IIA component; srlD, sorbitol-6-phosphate 2-dehydrogenase; gutM, DNA-binding transcriptional activator GutM; srlR, DNA-binding transcriptional repressor SrlR; gutQ, D-arabinose 5-phosphate isomerase GutQ
    repressor; weak evidence (gene expression analysis). PMID 3062173
